Organism: Gallus gallus
Source: miRTarBase
Content: experimentally tested microRNA to target interactions; genes are those of the organism named

Repressed targets with strong evidence (1):
- SPRED1 (sprouty related EVH1 domain containing 1): Luciferase reporter assay, qRT-PCR (site UUAACUAAAUGUGUAAGGUACGA, UUAACUAAAUGUGUAAGGAUCGA); PMID 23776277

microRNA: gga-miR-126-3p
